Organism: Homo sapiens

Receptors in cell-cell communication lists:
- ESR1 (Estrogen receptor): listed by CellPhoneDB v5; Signaling by Steroids; ligand-receptor
- ESR2 (Estrogen receptor beta): listed by CellPhoneDB v5; Signaling by Steroids; ligand-receptor
- GPER1 (G protein-coupled estrogen receptor 1): listed by CellPhoneDB v5; Signaling by Steroids; ligand-receptor
- NR1I2 (Nuclear receptor subfamily 1 group I member 2): listed by CellPhoneDB v5; Signaling by Steroids; ligand-receptor

Ligand: Estradiol (made or released through CYP19A1)